Pathway: pyridoxal 5'-phosphate salvage
Organism: Frankia alni (strain DSM 45986 / CECT 9034 / ACN14a)

Class: Cofactor metabolism

Sub-pathway: pyridoxal 5'-phosphate from pyridoxamine 5'-phosphate
Step 1 of 1: Pyridoxine/pyridoxamine 5'-phosphate oxidase, gene pdxH (FRAAL0106), UniProt Q0RUF3, EC 1.4.3.5
  pyridoxamine 5'-phosphate + O2 + H2O = pyridoxal 5'-phosphate + H2O2 + NH4(+) [RHEA:15817]
  pyridoxine 5'-phosphate + O2 = pyridoxal 5'-phosphate + H2O2 [RHEA:15149]
  Cofactors: FMN
  Evidence for the pathway: by sequence model

Sub-pathway: pyridoxal 5'-phosphate from pyridoxine 5'-phosphate
Step 1 of 1: Pyridoxine/pyridoxamine 5'-phosphate oxidase, gene pdxH (FRAAL0106), UniProt Q0RUF3, EC 1.4.3.5
  pyridoxamine 5'-phosphate + O2 + H2O = pyridoxal 5'-phosphate + H2O2 + NH4(+) [RHEA:15817]
  pyridoxine 5'-phosphate + O2 = pyridoxal 5'-phosphate + H2O2 [RHEA:15149]
  Cofactors: FMN
  Evidence for the pathway: by sequence model
